Organism: Prochlorococcus marinus subsp. pastoris (strain CCMP1986 / NIES-2087 / MED4)

Member: 7-cyano-7-deazaguanine synthase, gene queC (PMM1691), UniProt Q7UZH5, EC 6.3.4.20
  7-carboxy-7-carbaguanine + NH4(+) + 2 ATP => 7-cyano-7-carbaguanine + 2 AMP + 2 diphosphate + 2 H(+) [RHEA:27982]
  7-carboxy-7-carbaguanine + ATP + H(+) => 7-carboxyadenylyl-7-carbaguanine + diphosphate [RHEA:85175]
  7-carboxyadenylyl-7-carbaguanine + NH4(+) => 7-amido-7-carbaguanine + AMP + 2 H(+) [RHEA:85179]
  7-amido-7-carbaguanine + ATP => 7-iminomethyladenylyl-7-carbaguanine + diphosphate [RHEA:85183]
  7-iminomethyladenylyl-7-carbaguanine => 7-cyano-7-carbaguanine + AMP + H(+) [RHEA:85187]
  Cofactors: Zn(2+)
  Function: Catalyzes the ATP-dependent conversion of 7-carboxy-7-deazaguanine (CDG) to 7-cyano-7-deazaguanine (preQ(0)).
  Evidence for the pathway: by sequence model

Pathway: 7-cyano-7-deazaguanine biosynthesis (purine metabolism) in Prochlorococcus marinus subsp. pastoris (strain CCMP1986 / NIES-2087 / MED4).
